Organism: Escherichia fergusonii (strain ATCC 35469 / DSM 13698 / CCUG 18766 / IAM 14443 / JCM 21226 / LMG 7866 / NBRC 102419 / NCTC 12128 / CDC 0568-73)

Sub-pathway: 3-deoxy-D-manno-octulosonate from D-ribulose 5-phosphate
Step 2 of 3: 2-dehydro-3-deoxyphosphooctonate aldolase, gene kdsA (EFER_1746), UniProt B7LSH5, EC 2.5.1.55
  D-arabinose 5-phosphate + phosphoenolpyruvate + H2O = 3-deoxy-alpha-D-manno-2-octulosonate-8-phosphate + phosphate [RHEA:14053]
  Location: Cytoplasm
  Evidence for the pathway: by sequence model

Pathway: 3-deoxy-D-manno-octulosonate biosynthesis (carbohydrate biosynthesis) in Escherichia fergusonii (strain ATCC 35469 / DSM 13698 / CCUG 18766 / IAM 14443 / JCM 21226 / LMG 7866 / NBRC 102419 / NCTC 12128 / CDC 0568-73).
